DNA ligase IV-Xrcc4-DNA-protein kinase complex
Mus musculus, CORUM

DNA ligase IV in complex with XRCC4 can be phosphorylated by DNA-protein kinase.

Functions: DNA repair; mitotic recombination; protein phosphorylation; protein autophosphorylation; chromosome
Purification: anti tag coimmunoprecipitation
Reference: PMID 15194694

Subunits (3):
- Xrcc4 (X-ray repair complementing 4): DNA repair protein XRCC4
- Prkdc (protein kinase, DNA activated, catalytic polypeptide): DNA-dependent protein kinase catalytic subunit
- Lig4 (ligase IV, DNA, ATP-dependent): DNA ligase 4
